Candidate Homo sapiens genes, from OCR of the figure and alias matching: GAS5, SI, NOTCH1, STAT3, FAS, SPP1, ATM, EGFR, JAK2, MSH2, MTOR, HMGB1

Caption: Agents that could overcome drug resistance and increase the sensitivity of chemotherapy drugs by promoting cancer cell apoptosis. Cisplatin, mitomycin, and paclitaxel are three kinds of drugs commonly used clinically. Gene intervention is a pivotal technology used for cancer research. Regulation of crucial oncogene's expression is reported to be involved in apoptotic process of cancer cells and thus enhance the sensitivity of chemotherapy drugs. Besides, inhibitors of key pathway molecules like Notch1 or PI3K are also reported to promote the anticancer effect of cervical cancer chemotherapy drugs. Many agents like substances derived from plants and protease inhibitors or proton pump inhibitor are found to possess a remarkable sensitization effect on cervical cancer cells to paclitaxel, cisplatin, or other conventional drugs by affecting the apoptotic process of cancer cells.
Paper: An Overview of Novel Agents for Cervical Cancer Treatment by Inducing Apoptosis: Emerging Drugs Ongoing Clinical Trials and Preclinical Studies. Lei Liu, et al. Front Med (Lausanne). 2021;8:682366. PMC8355560, F2
Pathway figure: An Overview of Novel Agents for Cervical Cancer Treatment by Inducing Apoptosis: Emerging Drugs Ongoing Clinical Trials and Preclinical Studies
